Organism: Homo sapiens

Regulation collected from pathway and interaction resources:
E2F4 (Transcription factor E2F4) regulates transcription of [this gene product] [HTRIdb; PMID 17531812]

Intercellular roles and location: intracellular

Target: LIX1
Identifier: Q8N485
Protein name: Protein limb expression 1 homolog